Organism: Actinobacillus pleuropneumoniae serotype 3 (strain JL03)

Sub-pathway: D-fructose 6-phosphate from N-acetylneuraminate
Step 1 of 5: N-acetylneuraminate lyase, gene nanA (APJL_1789), UniProt B0BSI2, EC 4.1.3.3
  aceneuramate = aldehydo-N-acetyl-D-mannosamine + pyruvate [RHEA:23296]
  Location: Cytoplasm
  Evidence for the pathway: by sequence model
Step 3 of 5: N-acetylmannosamine-6-phosphate 2-epimerase, gene nanE (APJL_1787), UniProt B0BSI0, EC 5.1.3.9
  an N-acyl-D-mannosamine 6-phosphate => an N-acyl-D-glucosamine 6-phosphate [RHEA:23932]
  aldehydo-N-acetyl-D-mannosamine 6-phosphate => N-acetyl-D-glucosamine 6-phosphate [RHEA:25257]
  Evidence for the pathway: by sequence model
Step 5 of 5: Glucosamine-6-phosphate deaminase, gene nagB (APJL_1790), UniProt B0BSS6, EC 3.5.99.6
  alpha-D-glucosamine 6-phosphate + H2O = beta-D-fructose 6-phosphate + NH4(+) [RHEA:12172]
  Regulation: Allosterically activated by N-acetylglucosamine 6-phosphate (GlcNAc6P).
  Function: Catalyzes the reversible isomerization-deamination of glucosamine 6-phosphate (GlcN6P) to form fructose 6-phosphate (Fru6P) and ammonium ion.
  Evidence for the pathway: by sequence model

Pathway: N-acetylneuraminate degradation (amino-sugar metabolism) in Actinobacillus pleuropneumoniae serotype 3 (strain JL03).
